E3 ubiquitin ligase: NFI1 (SUMO ligase NFI1)
Species: Saccharomyces cerevisiae
Database: UbiBrowser, known E3 ligase substrates
Description: E3 family: RING

Substrates (1):
- NFI1 (SUMO ligase NFI1): PMID 22199232
